Protein complexes predicted from mass spectrometry experiments, hu.MAP 3.0, confidence level 1 of 6 (1 is the highest)
Organism: Homo sapiens

Complex 00600.1: TRIM16, CCDC158, USP38
Complex 00601.1: STX4, STX8
Complex 00602.1: ETNPPL, LIPG
Complex 00603.1: SPIDR, ZSWIM7, SWSAP1
Complex 00604.1: UGT1A9, UGT1A7, UGT1A10, UGT1A8
Complex 00605.1: CNNM1, ARL15
Complex 00606.1: CAND2, MTOR, TARBP1
Complex 00607.1: C7, CCDC141
Complex 00608.1: PEX3, BDH1
Complex 00609.1: KIF11, CBY2
Complex 00610.1: LRRC46, SLC35A4
Complex 00611.1: RAB4A, RAB4B
Complex 00612.1: CHAD, CNPY4
Complex 00613.1: GPT, GPT2
Complex 00614.1: GDF5, SNRK
Complex 00615.1: SUSD3, CD207
Complex 00616.1: LCLAT1, PRRT2
Complex 00617.1: NOS1, NOS2, CEP112
Complex 00618.1: EFCAB14, LGALS1, ACE, CR2, ENPP1, MEGF9, NAGPA
Complex 00619.1: ZBTB42, PRMT9, PNKD
Complex 00620.1: SLC38A9, RRAGC
Complex 00621.1: XIRP2, PDE3B, PDE3A
Complex 00622.1: VAMP2, SLC14A1
Complex 00623.1: SNX16, KIF6
Complex 00624.1: NDUFAF2, DPH5, GSX1
Complex 00625.1: RBM10, PCNP, TRIR
Complex 00626.1: UBE2K, Q6ZMK1, LITAF
Complex 00627.1: GP5, SNX19, UBIAD1
Complex 00628.1: INTS14, INTS13, INTS10
Complex 00629.1: KBTBD8, KBTBD7, TEFM
Complex 00630.1: PIP5K1B, SMYD4
Complex 00631.1: FCHO2, AP2M1
Complex 00632.1: ACSM1, SLC22A16, GBP5
Complex 00633.1: CASP3, CASP7, XIAP, MORN3
Complex 00634.1: VGF, VIP, IL20
Complex 00635.1: LIMK2, SFTPA2
Complex 00636.1: UPK3BL2, SPINT2, HGFAC, SLC35F5, ABCA3
Complex 00637.1: ARMC9, TMEM167B
Complex 00638.1: DIRAS3, SLC30A1
Complex 00639.1: HOXB8, GKN2
